L-threonine biosynthesis in Lysinibacillus sphaericus (strain C3-41)

Class: Amino-acid biosynthesis

Sub-pathway: L-threonine from L-aspartate
Step 4 of 5: Homoserine kinase, gene thrB (Bsph_4350), UniProt B1HYT4, EC 2.7.1.39
  L-homoserine + ATP = O-phospho-L-homoserine + ADP + H(+) [RHEA:13985]
  Location: Cytoplasm
  Evidence for the pathway: by sequence model
